Reaction: (2E)-4-hydroxy-3-methylbut-2-enyl diphosphate (MNXM1370498) + 2 a reduced ferredoxin [iron-sulfur] cluster (MNXM169) + 2 H(+) (MNXM1) = 2 an oxidized ferredoxin [iron-sulfur] cluster (MNXM178) + isopentenyl diphosphate (MNXM83) + H2O (WATER)
Mass and charge balanced.
Compounds:
- (2E)-4-hydroxy-3-methylbut-2-enyl diphosphate (MNXM1370498; chebi:128753), C5H9O8P2, charge -3, SMILES C/C(=C\COP(=O)([O-])OP(=O)([O-])[O-])CO
- a reduced ferredoxin [iron-sulfur] cluster (MNXM169; metacycM:Reduced-ferredoxins), Fe2S2*8, charge 1, SMILES [*][*][Fe+2]1([*][*])[S-2][Fe+3]([*][*])([*][*])[S-2]1
- H(+) (MNXM1; mnx:PROTON), H, charge 1, SMILES [H+]
- an oxidized ferredoxin [iron-sulfur] cluster (MNXM178; metacycM:Oxidized-ferredoxins), Fe2S2*8, charge 2, SMILES [*][*][Fe+3]1([*][*])[S-2][Fe+3]([*][*])([*][*])[S-2]1
- isopentenyl diphosphate (MNXM83; chebi:128769), C5H9O7P2, charge -3, SMILES C=C(C)CCOP(=O)([O-])OP(=O)([O-])[O-]
- H2O (WATER; mnx:WATER), H2O, charge 0, SMILES [H]O[H]

The same reaction in each source database:
- KEGG: 1-Hydroxy-2-methyl-2-butenyl 4-diphosphate + 2 Reduced ferredoxin + 2 H+ <=> Isopentenyl diphosphate + 2 Oxidized ferredoxin + H2O
- MetaCyc: 3-methylbut-3-en-1-yl diphosphate + 2 an oxidized ferredoxin [iron-sulfur] cluster + H2O <= (E)-4-hydroxy-3-methylbut-2-en-1-yl diphosphate + 2 a reduced ferredoxin [iron-sulfur] cluster + 2 H+

Names: isopentenyl-diphosphate:ferredoxin oxidoreductase; 4-hydroxy-3-methylbut-2-enyl diphosphate reductase
EC numbers: 1.17.7.4 (4-hydroxy-3-methylbut-2-enyl diphosphate reductase)
Source identifiers: KEGG R05884, MetaCyc ISPH2-RXN
MetaNetX MNXR109914
